Schematic model for RNF125 and Cbl-b in LPS-induced endotoxemia
Sequential ubiquitination of NLRP3 by RNF125 and Cbl-b limits inflammasome activation and endotoxemia. Juan Tang, et al. J Exp Med. 2020 Apr 6;217(4):e20182091. PMC7144527, F8

Schematic model for RNF125 and Cbl-b in LPS-induced endotoxemia. When mice receive a sub-lethal dose of LPS, LPS triggers (1) TLR4 to initiate a MyD88-dependent signaling pathway, which activates NF-κB and induces the expression of NLRP3 and pro–IL-1β and (2) TRIF-dependent pathway that induces the expression of Casp-11. LPS also undergoes endocytosis and binds its cytosolic sensor Casp-11 to induce oligomerizations of Casp-11, which cleaves GSDMD to liberate its N-terminal domain (NTD). NTD may trigger the activation of the NLRP3 inflammasome, leading to the release of IL-1β without inducing pyroptosis. RNF125 targets the NLRP3 LRR domain for K63-linked polyubiquitination. The K63 ubiquitin chains attached to the NLRP3 LRR domain recruit Cbl-b by binding its UBA region. Cbl-b then ubiquitinates NLRP3 at K496 within its NBD and targets NLRP3 to the proteasome for degradation, thus keeping the NLRP3 inflammasome in check. In the absence or inactivation of Cbl-b, mice are highly susceptible to LPS-induced endotoxemia. However, when mice receive a lethal dose of LPS exposure, LPS binds to Casp-11 and mainly triggers Casp-11–mediated pyroptosis via GSDMD. Cbl-b is unable to control this noncanonical inflammasome-induced lethality. CARD, caspase recruitment domain; PYD, pyrin domain; TKB; protein tyrosine kinase-binding; L, linker region; RF, Ring finger; P, peptide; PR, proline-rich region; Toll/IL‐1R domain–containing adaptor‐inducing IFN‐β. Red arrows indicate activation or induction, whereas the blue dashed arrow indicates possible activation.

Possible Homo sapiens genes, matched automatically to the figure's text: TLR4, CASP5, CASP4, NLRP3, RNF125, GSDMD, IL1B, CASP1, MYD88
